Complex: Kcnd2-Kcnip2 complex
Organism: Rattus norvegicus
Source: CORUM 5.0

Subunits:
1. Kcnd2
2. Kcnip2